Candidate Homo sapiens genes, from OCR of the figure and alias matching: ADGRL2, ABI3, ADGRL1

Caption: Interactions among some of the hormonal and developmental signals and regulatory elements controlling seed maturation.In the upper portion (“Accumulation”), factors regulating gene expression during the progression through seed development are shown in boxes representing the relative timing and abundance of their expression. ABA accumulation is depicted in pale red triangles. PYL5 is the ABA receptor that is most highly expressed in mid-seed development, and therefore likely to mediate ABA signaling during this stage. To simplify the diagram, intermediates in this signaling pathway are not shown (see Fig.4 for details). In the lower portion (“Roles”), the events regulated by specific factors are shown. In both parts, arrows represent positive regulation and red bars indicate repression.
Paper: Abscisic Acid Synthesis and Response. Ruth Finkelstein. Arabidopsis Book. 2013;11:e0166. PMC3833200, F6
Pathway figure: Abscisic Acid Synthesis and Response
